il1rapl1b (ZFIN:ZDB-GENE-090109-2)
GO-CAM causal activity model. Organism: Danio rerio.

Annotated activities:
- il1rapl1b acts causally upstream of or within synapse organization [mutant phenotype: PMID 18657618]
- il1rapl1b acts causally upstream of or within neuron remodeling [mutant phenotype: PMID 18657618]
Other statements:
- il1rapl1b (located in axon terminus) [direct assay: PMID 18657618]
- il1rapl1b (located in neuronal cell body) [direct assay: PMID 18657618]